# HCRT
Type: protein
Organism: Homo sapiens
Identifier: O43612
Protein name: Hypocretin neuropeptide precursor

Targets:
- HCRT up-regulates HCRTR1 by binding. PMID 9491897
- HCRT up-regulates HCRTR2 by binding. PMID 9491897